EC 5.1.1.18: serine racemase (BRENDA) (part 4 of 6)
Reaction: L-serine = D-serine

Protein in Rattus norvegicus: studied in [Wu 2004a, Wu 2004b, Dememes 2006, Stevens 2003, Wolosker 1999b, Takarada 2008, Smith 2010, Balan 2009, Ohide 2011]; Sprague-Dawley rats [Wu 2007]; male Wistar rats [Takeyama 2006]; maleWistar rats [Hashimoto 2007]; Srr (Q76EQ0) [Dun 2007a, Yoshikawa 2008, Takayasu 2008, Sikka 2010, Nitoker 2015, Ito 2016]
Reaction and mechanism in Rattus norvegicus: L-serine = D-serine (racemase and dehydratase reaction mechanism of serine racemase, overview) [Smith 2010]; L-serine = D-serine (analysis of the catalytic reaction mechanism and intermediate stabilization in mammalian serine racemase using multiscale quantum-classical simulations, hybrid quantum mechanics/molecular mechanics molecular dynamics simulations in conjunction with umbrella sampling are performed, overview. The unprotonated pyridoxal 5'-phosphate-substrate intermediate is stabilized mostly due to solvation effects contributed by water molecules and active-site residues, as well as long-range electrostatic interactions with the enzyme environment) [Nitoker 2015]
Natural substrates and products in Rattus norvegicus: role for D-serine in peripheral nerve transduction [Wu 2004a]; enzyme product may serve as a ligand for setting the sensitivity of N-methyl-D-aspartate receptors under physiological conditions [Stevens 2003]; L-serine -> D-serine [Wu 2007, Takeyama 2006, Hashimoto 2007, Ohide 2011]; L-serine -> D-serine (D-serine, an endogenous co-agonist of N-methyl-D-aspartate receptors in vertebrate retina, modulates glutamate sensitivity of retinal neurons, overview) [Dun 2007a]; serine racemase may negatively regulate cellular differentiation through the inhibition of sry-typeHMGbox 9, i.e.Sox9 transcriptional activity in chondrocytes [Takarada 2008]; L-serine <=> D-serine [Smith 2010, Nitoker 2015, Ito 2016]; L-serine -> D-serine (product: D-serine is an endogenous N-methyl-D-aspartate, NMDA, receptor coagonist) [Sikka 2010]; regulation of the D-serine content in the forebrain and in C6 glioma cells, that lack the main degerative enzyme D-amino acid oxidase, might act via mechanisms including SRR operating in alpha,beta-eliminase mode, converting D-serine to pyruvate, and regulation by serine transport, in which the alanine-serine-cysteine transporter ASCT2 is implicated, overview. D-serine transport mediated by ASCT2 contributes prominently to D-serine homeostasis when DAO activity is absent [Sikka 2010]; L-serine -> D-serine (mechanisms regulating D-serine production by the enzyme serine racemase via translocation from cytosol to membranes, overview; product: D-serine is a physiological coagonist of N-methyl D-aspartate receptors, NMDARs, that plays a major role in several NMDAR-dependent events) [Balan 2009]; the enzyme binds to the Golgi-localized protein Golga 3. The N-terminal of serine racemase contains residues that bind to Golga 3, which results in inhibition of ubiqitin-proteosomal serine racemase degradation [Ohide 2011]
Substrates and products in Rattus norvegicus: D-serine -> L-serine [Wolosker 1999b]; L-serine -> D-serine (product: highly selctive toward L-serine) [Wolosker 1999b]; L-serine -> D-serine [Dun 2007a, Sikka 2010, Balan 2009]; analysis of enzyme-substrate-cofactor interactions in the active site, overview [Nitoker 2015]
Cofactors in Rattus norvegicus: pyridoxal 5'-phosphate [Wolosker 1999b, Nitoker 2015]; pyridoxal 5'-phosphate (dependent on, binding site structure, overview) [Smith 2010]; pyridoxal 5'-phosphate (dependent on, prosthetic group) [Ohide 2011]
Metals and ions in Rattus norvegicus: Mg2+ (activates) [Smith 2010, Ito 2016]; the enzyme is activated by divalent cations [Ohide 2011]
Activators (+) in Rattus norvegicus: the amyloid beta-peptide and secreted forms, liberated by alpha- or beta-secretase, of beta-amyloid precursor protein induce enzyme expression and lead to elevated D-serine levels in microglia, overview [Wu 2007]; ketamine, a noncompetitive N-methyl-D-aspartate receptor antagonist, ketamine, transiently enhances the expression of the enzyme in the brain in all the brain areas, overview [Takeyama 2006]; non-competitive N-methyl-D-aspartate receptor antagonist MK-801 causes an increase of serine racemase and D-serine levels in almost all brain areas, e.g. in striatum, hippocampus, cortex, diencephalon, midbrain, pons-medulla, and cerebellum, overview [Hashimoto 2007]; morphine (chronic administration significantly augments both serine racemase mRNA and protein expression in all brain regions and leads to slight but significant elevation in the concentration of D-serine in the cortex, striatum, and hippocampus) [Yoshikawa 2008]; ATP [Smith 2010]; the enzyme is activated by nucleotides. Serine racemase can also be activated by phosphorylation [Ohide 2011]; ATP (activates) [Ito 2016]
Inhibitors (-) in Rattus norvegicus: amino-oxyacetic acid [Wolosker 1999b]; hydroxylamine [Wolosker 1999b]; phosphatidylinositol-4,5-bisphosphate [Smith 2010]; no inhibition by Triton X-100. Association of serine racemase to brain membranes inhibits D-serine synthesis. Feedback inactivation of D-serine synthesis by NMDA receptor-elicited translocation of serine racemase to the membrane, and this effect is averted by blockade of NMDA receptors [Balan 2009]; S-nitrosylation or membrane binding inhibit racemase activity [Ohide 2011]
KM in Rattus norvegicus: 10 mM for L-serine (pH 8.0, 37°C) [Wolosker 1999b]; 60 mM for D-serine (pH 8.0, 37°C) [Wolosker 1999b]; kinetic analysis [Nitoker 2015]
Specific activity in Rattus norvegicus: 0.083 µmol/min/mg (pH 8.0, 37°C) [Wolosker 1999b]; D-serine concentration in brain areas, overview [Hashimoto 2007]
Function in Rattus norvegicus: physiological function (inhibition of D-serine synthesis caused by translocation of the enzyme to the membrane provides a fail-safe mechanism to prevent NMDA receptor overactivation in vicinal cells or synapses) [Balan 2009]; rat serine racemase lacks the C-terminal PDZrecognition sequence [Ohide 2011]; physiological function (serine racemase activity is regulated by several physiological pathways. D-Serine binds to the coagonist site of the NMDA receptors and enhances neurotransmission) [Ohide 2011]; enzyme activity site structure, docking and modeling, overview [Nitoker 2015]; physiological function (serine racemase (SerR) is a pyridoxal 5'-phosphate-dependent enzyme catalyzing the racemization of L-Ser to D-Ser. In mammals, D-Ser is an endogenous coagonist required for the activation of N-methyl-D-aspartate receptors (NMDARs)) [Nitoker 2015]; malfunction (no significant decreases in the intracellular D-Asp levels are observed in the SRR-KO cells, the intracellular concentration of D-Ser in the SRR-KO PC12 cells is visibly lower than that in the controls) [Ito 2016]; physiological function (rat PC-12 cells rely on a non-SRR-based mechanism to produce the majority of its D-Asp) [Ito 2016]
Expression in Rattus norvegicus: up-regulated (L-serine or D-serine, but not D-proline, increase the expression of SRR in C6 cells when added to the cell culture medium) [Sikka 2010]
Localisation in Rattus norvegicus: soluble [Wolosker 1999b]; cytosol [Balan 2009]; dendrite (high amount of the enzyme) [Balan 2009]; membrane [Balan 2009]; enzyme translocation to the membrane is blocked by a palmitoylation inhibitor, indicating that membrane binding is mediated by fatty acid acylation of the enzyme [Balan 2009]; plasma membrane (high amount of the enzyme) [Balan 2009]
Source tissue in Rattus norvegicus: nerve (Schwann cell and other endoneural components of spinal nerve, lysates of sciatic nerve) [Wu 2004a]; hippocampus (elevated levels of enzyme mRNA in Alzheimer´s disease) [Wu 2004b]; microglia (transcriptional induction by amyloid beta-peptide) [Wu 2004b]; epithelium (vestibular sensory epithelium, in transitional cells therein, which are parasensory cells located between the sensory epithelium and the dark cells, and in dark cells) [Dememes 2006]; retina (Müller cells and astrocytes in retina) [Stevens 2003]; cerebral cortex (glial culture from) [Wolosker 1999b]; HAP1 cell (a microglial cell line) [Wu 2007]; microglia (primary from neonatal rats, mixed glial cultures) [Wu 2007]; brain [Takeyama 2006, Hashimoto 2007, Yoshikawa 2008, Smith 2010, Balan 2009]; brain cortex [Hashimoto 2007, Yoshikawa 2008]; cerebellum [Hashimoto 2007]; diencephalon [Hashimoto 2007]; hippocampus [Hashimoto 2007, Yoshikawa 2008, Balan 2009]; midbrain [Hashimoto 2007]; pons [Hashimoto 2007]; striatum [Hashimoto 2007, Yoshikawa 2008]; eye [Dun 2007a]; retina [Dun 2007a]; rMC-1 cell (a retinal Mueller cell line, enzyme expression analysis, uptake of D-serine in Mueller cells is specific for neutral amino acids and excludes anionic and cationic amino acids, specificity and activity of transporters, overview) [Dun 2007a]; amacrine cell [Takayasu 2008]; astrocyte (of optic nerve) [Takayasu 2008]; bipolar cell [Takayasu 2008]; ganglion [Takayasu 2008]; glial cell [Takayasu 2008]; horizontal cell [Takayasu 2008]; Muller cell [Takayasu 2008]; neuron [Takayasu 2008]; optic nerve (head of optic nerve) [Takayasu 2008]; retina (ganglion cells, bipolar cells, amacrine cells, horizontal cells and Müller cells of the retina) [Takayasu 2008]; scleral lamina cribrosa [Takayasu 2008]; chondrocyte (mRNA is ubiquitously expressed in all cell layers of proliferating to hypertrophic chondrocytes) [Takarada 2008]; tibia (of neonatal rat, mRNA is ubiquitously expressed in all cell layers of proliferating to hypertrophic chondrocytes) [Takarada 2008]; C6 glioma cell [Sikka 2010]; forebrain [Sikka 2010]; glioma cell [Sikka 2010]; cerebral cortex [Balan 2009]; PC-12 cell [Ito 2016]
Post-translational modification in Rattus norvegicus: phospholipoprotein (the enzyme is acylated in transfected neuroblastoma cells through the formation of an oxyester bond with serine or threonine residues using palmitate or octanoic acid as precursors. Phosphorylation of Thr227 is also required for steady-state binding of the enzyme to the membrane under basal, nonstimulated condition. No S-palmitoylation of the enzyme in SH-SY5Y neuroblastoma cells, but O-palmitoylation) [Balan 2009]; nitrosylation (S-nitrosylation inhibits racemase activity) [Ohide 2011]; phosphoprotein (serine racemase can be activated by phosphorylation) [Ohide 2011]
Variants in Rattus norvegicus: C2D/C6D (site-directed mutagenesis) [Smith 2010]; SRR overexpression increases D-serine and pyruvate and decreases D-serine uptake and alanine-serine-cysteine transporter ASCT2 mRNA but does not affect D-amino acid oxidase. SRR knockdown does not alter any of the parameters [Sikka 2010]; induction of mutation by CRISPR/Cas9 genome editing in Srr loci in PC-12 cells. Generation of SRR-KO PC-12 cells. Two independent SRR-KO PC12 cell clones, Nos. 16 and 21, are identified/selected as SRR-KO samples. Clone No. 16 contains a 1-bp insertion in exon 4 of both alleles, resulting in a frame-shift and premature termination of SRR translation to yield a severely truncated protein (69 amino acid residues). The No. 21 clone possesses an 8-bp and 1-bp deletion in each locus of SRR exon 4, and results in a frame-shift and truncation of the enzyme of the protein size by 66 amino acid residues. Both truncated proteins are predicted to lose the enzyme activity. No significant decreases in the intracellular D-Asp levels are observed in the SRR-KO cells [Ito 2016]
Subunits in Rattus norvegicus: x * 37000, SDS-PAGE [Wolosker 1999b]; x * 38000, SDS-PAGE [Dun 2007a]; the enzyme structures shows a fold typical of beta-family pyridoxal 5'-phosphate enzymes, with both a large domain and a flexible small domain associated into a symmetric dimer, and indicated a ligand-induced rearrangement of the small domain that organizes the active site for specific turnover of the substrate, ligand-induced shift of small and large domains of the racemase, structure analysis, overview [Smith 2010]; x * 38000, about, SDS-PAGE [Sikka 2010]; the enzyme does not possess any transmembrane region [Balan 2009]; x * 36000-37000 [Ohide 2011]
Molecular weight in Rattus norvegicus: 37000 Da (x * 37000, SDS-PAGE) [Wolosker 1999b]; 38000 Da (x * 38000, SDS-PAGE) [Dun 2007a]; 38000 Da (x * 38000, about, SDS-PAGE) [Sikka 2010]
pH optimum in Rattus norvegicus: 7 (10% of maximum activity) [Wolosker 1999b]; 8-9 [Wolosker 1999b]; 9 (assay at) [Smith 2010]; 8 (assay at) [Ito 2016]
Temperature optimum in Rattus norvegicus: 37 °C [Wolosker 1999b]; 37 °C (assay at) [Smith 2010, Ito 2016]
Stability in Rattus norvegicus: 4°C, stable for at least 4 days [Wolosker 1999b]
Crystal structure in Rattus norvegicus: purified recombinant mutant C2D/C6D by sitting drop vapor diffusion, 35 mg/ml protein, from 55% v/v Tacsimate, i.e. 1.8305 M malonic acid, 0.25 M ammonium citrate tribasic, 0.12 M succinic acid, 0.3 M DL-malic acid, 0.4 M sodium acetate trihydrate, 0.5 M sodium formate, and 0.16 M ammonium tartrate dibasic, pH 8.0, and 100 mM Bis-Tris propane, pH 7.8, 10 days, X-ray diffraction structure determination and analysis at 1.8-1.95 A resolution [Smith 2010]
Cloning in Rattus norvegicus: total RNA is isolated from rMC-1 cells reverse-transcribed into cDNA and subjected to PCR using rat-specific SR primers, expression analysis of the enzyme in retinal Mueller cells [Dun 2007a]; overexpression in ATDC5 cell and in COS7 cell [Takarada 2008]; expression of His-tagged enzyme mutant in Escherichia coli strain Rosetta 2 (DE3) [Smith 2010]; overexpression of HA-tagged enzyme in SH-SY5Y neuroblastoma cells and in HEK293 cells, coexpression with palmitic acid leads to acylation of the enzyme [Balan 2009]; gene Srr, DNA and amino acid sequence determination and analysis, the single guide (sg) RNA target sequence in the exon 4 of Srr are annealed and subcloned into the BsbI site of pX362 to yield the pXSrre4T1, the circular pXSrre4T1 plasmid is transfected into PC-12 cells, recombinant expression of His-tagged wild-type enzyme in Escherichia coli strain BL21(DE3) [Ito 2016]
Purification in Rattus norvegicus: recombinant His-tagged enzyme mutant from Escherichia coli strain Rosetta 2 (DE3) by affinity chromatography and gel filtration to over 98% purity [Smith 2010]; recombinant His-tagged wild-type enzyme from Escherichia coli strain BL21(DE3) by nickel affinity chromatography and dialysis [Ito 2016]
Application in Rattus norvegicus: medicine (elevated levels of enzyme mRNA in Alzheimer´s disease hippocampus) [Wu 2004b]; drug development (serine racemase is a promising target for the development of specific inhibitors in the treatment of disorders related to NMDAR dysfunction. Analysis of the molecular basis for rational drug design using the X-ray crystal structures of human and rat serine racemase) [Smith 2010]; drug development (the enzyme and enzyme mutants may serve as targets for future docking studies and drug design) [Nitoker 2015]
Names used in Rattus norvegicus: SRace [Wu 2007]; SRR [Sikka 2010, Ito 2016]; SerR [Nitoker 2015]; cf. EC 5.1.1.13 [Ito 2016]

Protein in Oryza sativa: SERR (Q7XSN8) (ssp. Japonica cv. Nipponbare or Koshihikari, gene serR) [Gogami 2009]; studied in [Gogami 2010]
Natural substrates and products in Oryza sativa: L-serine <=> D-serine [Gogami 2009]
Substrates and products in Oryza sativa: L-serine <=> D-serine (SerR is highly specific for serine) [Gogami 2009]; in addition to a serine racemase reaction, SerR catalyzes D- and L-serine dehydratase reactions, where the two compounds are converted to pyruvate, overview [Gogami 2009]; D-serine <=> L-serine (racemization reaction) [Gogami 2010]; L-serine <=> D-serine (racemization reaction) [Gogami 2010]; serine racemase is a bifunctional enzyme with racemase and dehydratase activities towards D- and L-serine [Gogami 2010]
Cofactors in Oryza sativa: pyridoxal 5'-phosphate (dependent on) [Gogami 2009]; pyridoxal 5'-phosphate [Gogami 2010]
Metals and ions in Oryza sativa: Mg2+ (Mg2+ increases the catalytic efficiency of the serine racemase activity of SerR and decreases that of the serine dehydratase activity. The structure of SerR is distorted by the addition of Mg2+, which is probably involved in the enzyme regulation) [Gogami 2009]; Mg2+ (required for serine racemase activity, Glu219 and Asp225 are the essential amino acid residues for Mg2+ to affect both kinds of enzyme activities (racemase and dehydratase)) [Gogami 2010]
Inhibitors (-) in Oryza sativa: ATP (ATP decreases the serine racemase activity of SerR but increases the serine dehydratase activity) [Gogami 2009]; SerR was inhibited by pyridoxal 5'-phosphate-enzyme inhibitors [Gogami 2009]
KM in Oryza sativa: 2-3 mM for D-serine (wild type enzyme, in the absence of Mg2+, pH and temperature not specified in the publication) [Gogami 2010]; 8.9 mM for D-serine (wild type enzyme, in the presence of 1 mM Mg2+, pH and temperature not specified in the publication) [Gogami 2010]; 10 mM for L-serine (wild type enzyme, in the presence of 1 mM Mg2+, pH and temperature not specified in the publication) [Gogami 2010]; 18 mM for L-serine (wild type enzyme, in the absence of Mg2+, pH and temperature not specified in the publication) [Gogami 2010]; 40 mM for D-serine (mutant enzyme E219A/D225A, in the absence of Mg2+, pH and temperature not specified in the publication) [Gogami 2010]; 48 mM for D-serine (mutant enzyme E219A/D225A, in the presence of 1 mM Mg2+, pH and temperature not specified in the publication) [Gogami 2010]; 78 mM for L-serine (mutant enzyme E219A/D225A, in the presence of 1 mM Mg2+, pH and temperature not specified in the publication) [Gogami 2010]; 130 mM for L-serine (mutant enzyme E219A/D225A, in the absence of Mg2+, pH and temperature not specified in the publication) [Gogami 2010]
kcat in Oryza sativa: 0.12 s-1 for D-serine (mutant enzyme E219A/D225A, in the absence of Mg2+, pH and temperature not specified in the publication) [Gogami 2010]; 0.14 s-1 for D-serine (mutant enzyme E219A/D225A, in the presence of 1 mM Mg2+, pH and temperature not specified in the publication) [Gogami 2010]; 0.2 s-1 for D-serine (wild type enzyme, in the presence of 1 mM Mg2+, pH and temperature not specified in the publication) [Gogami 2010]; 0.26 s-1 for L-serine (mutant enzyme E219A/D225A, in the presence of 1 mM Mg2+, pH and temperature not specified in the publication) [Gogami 2010]; 0.31 s-1 for D-serine (wild type enzyme, in the absence of Mg2+, pH and temperature not specified in the publication) [Gogami 2010]; 0.31 s-1 for L-serine (wild type enzyme, in the presence of 1 mM Mg2+, pH and temperature not specified in the publication) [Gogami 2010]; 0.36 s-1 for L-serine (wild type enzyme, in the absence of Mg2+, pH and temperature not specified in the publication) [Gogami 2010]; 0.42 s-1 for L-serine (mutant enzyme E219A/D225A, in the absence of Mg2+, pH and temperature not specified in the publication) [Gogami 2010]
kcat/KM in Oryza sativa: 0.003 mM-1 s-1 for D-serine (mutant enzyme E219A/D225A, in the absence of Mg2+, pH and temperature not specified in the publication) [Gogami 2010]; 0.003 mM-1 s-1 for D-serine (mutant enzyme E219A/D225A, in the presence of 1 mM Mg2+, pH and temperature not specified in the publication) [Gogami 2010]; 0.0032 mM-1 s-1 for L-serine (mutant enzyme E219A/D225A, in the absence of Mg2+, pH and temperature not specified in the publication) [Gogami 2010]; 0.0033 mM-1 s-1 for L-serine (mutant enzyme E219A/D225A, in the presence of 1 mM Mg2+, pH and temperature not specified in the publication) [Gogami 2010]; 0.013 mM-1 s-1 for D-serine (wild type enzyme, in the absence of Mg2+, pH and temperature not specified in the publication) [Gogami 2010]; 0.02 mM-1 s-1 for L-serine (wild type enzyme, in the absence of Mg2+, pH and temperature not specified in the publication) [Gogami 2010]; 0.022 mM-1 s-1 for D-serine (wild type enzyme, in the presence of 1 mM Mg2+, pH and temperature not specified in the publication) [Gogami 2010]; 0.031 mM-1 s-1 for L-serine (wild type enzyme, in the presence of 1 mM Mg2+, pH and temperature not specified in the publication) [Gogami 2010]
Specific activity in Oryza sativa: 0.13 µmol/min/mg (purified recombinant enzyme) [Gogami 2009]
Variants in Oryza sativa: E219A/D225A (neither the serine racemase nor the dehydratase activities of the E219A/D225A serine racemase mutant are affected by the addition of Mg2+. The kcat/Km values of the mutant decrease to 16% (for L-Ser) and 23% (for D-Ser) of those of the wild type protein in the racemase reaction and to 36% (for L-Ser) and 26% (for D-Ser) in the dehydratase reaction) [Gogami 2010]
Subunits in Oryza sativa: dimer (2 x 34500, SDS-PAGE) [Gogami 2009]; homodimer (2 * 39000, SDS-PAGE) [Gogami 2010]
Molecular weight in Oryza sativa: 87000 Da (recombinant enzyme, gel filtration) [Gogami 2009]; 39000 Da (2 * 39000, SDS-PAGE) [Gogami 2010]; 80200 Da (gel filtration) [Gogami 2010]
pH optimum in Oryza sativa: 9 [Gogami 2009]
Temperature optimum in Oryza sativa: 35 °C [Gogami 2009]
Storage in Oryza sativa: 4°C, purified recombinant enzyme, 20 mM sodium phosphate buffer, pH 8.0, 5 days, no loss of activity, but in 20 mM sodium or potassium phosphate buffer, pH 7.0, the enzyme is unstable and becomes inactivated, forming aggregates, leading to loss of about 30% of the initial activity after storage for 3 days [Gogami 2009]
Cloning in Oryza sativa: gene serR, encoding the enzyme, is located on chromosome 4 of the genomic DNA, phylogenetic analysis, cloning and expression of the His-tagged enzyme in Escherichia coli strain BL21 (DE3) [Gogami 2009]; expressed in Escherichia coli BL21(DE3) cells [Gogami 2010]
Purification in Oryza sativa: recombinant His-tagged SerR 16.9fold from Escherichia coli strain BL21 (DE3) to homogeneity ny nickel affinity chromatography [Gogami 2009]; Ni-NTA agarose column chromatography [Gogami 2010]
Names used in Oryza sativa: SerR [Gogami 2009, Gogami 2010]

Protein in Pyrobaculum islandicum: srr (Q2V0H1) (bifunctional enzyme, shows additional L-serine/L-threonine dehydratase activity; srr (Q2V0H1): anaerobic hyperthermophilic archaeon, strain DSM 4184, gene srr) [Ohnishi 2007]
Natural substrates and products in Pyrobaculum islandicum: L-serine <=> D-serine [Ohnishi 2007]; L-threonine <=> D-threonine [Ohnishi 2007]
Substrates and products in Pyrobaculum islandicum: D-serine <=> L-serine (38% of the activity with L-serine) [Ohnishi 2007]; D-threonine <=> L-threonine (13% of the activity with L-serine) [Ohnishi 2007]; L-serine <=> D-serine (the forward reaction is preferred, serine is preferred to threonine) [Ohnishi 2007]; L-threonine <=> D-threonine (the forward reaction is preferred, serine is preferred to threonine) [Ohnishi 2007]; L-threonine <=> D-threonine (40% of the activity with L-serine) [Ohnishi 2007]; substrate specificity, the bifunctional enzyme shows high L-serine/L-threonine dehydratase activity, overview [Ohnishi 2007]
Cofactors in Pyrobaculum islandicum: pyridoxal 5'-phosphate [Ohnishi 2007]; pyridoxal 5'-phosphate (dependent on) [Ohnishi 2007]
Metals and ions in Pyrobaculum islandicum: Ca2+ (activates) [Ohnishi 2007]; Cu2+ (30-40% stimulation) [Ohnishi 2007]; Mg2+ (activates) [Ohnishi 2007]
Inhibitors (-) in Pyrobaculum islandicum: ATP (10-20% inhibition; 10-20% inhibition at 0.1-1 mM) [Ohnishi 2007]; Cu2+ (30-40% inhibition) [Ohnishi 2007]; Fe2+ (20-30% inhibition; 20-30% inhibition) [Ohnishi 2007]; hydroxylamine (complete inhibition at 1 mM) [Ohnishi 2007]; no inhibition by p-chloromercuribenzoate, iodoacetamide, and iodoacetate [Ohnishi 2007]; Sodium borohydride (complete inhibition at 1 mM) [Ohnishi 2007]
KM in Pyrobaculum islandicum: the enzyme shows no allosteric properties, it is not affected by either L-isoleucine or L-valine, or most of the metal ions [Ohnishi 2007]; enzyme shows no allosteric properties [Ohnishi 2007]; 95.4 mM for D-serine (pH 8.2, 95°C) [Ohnishi 2007]; 185 mM for L-serine (pH 8.2, 95°C) [Ohnishi 2007]
kcat in Pyrobaculum islandicum: 5.22 s-1 for D-serine (pH 8.2, 95°C) [Ohnishi 2007]; 14.8 s-1 for L-serine (pH 8.2, 95°C) [Ohnishi 2007]
Specific activity in Pyrobaculum islandicum: 13.6 µmol/min/mg (pH 8.2, 95°C) [Ohnishi 2007]
Source tissue in Pyrobaculum islandicum: optimal growth temperature of the organism is 100°C [Ohnishi 2007]
Subunits in Pyrobaculum islandicum: tetramer (4 * 44000, native enzyme, SDS-PAGE) [Ohnishi 2007]; trimer (3 * 44000, SDS-PAGE) [Ohnishi 2007]
Molecular weight in Pyrobaculum islandicum: 44000 Da (4 * 44000, native enzyme, SDS-PAGE) [Ohnishi 2007]; 44000 Da (3 * 44000, SDS-PAGE) [Ohnishi 2007]; 130000 Da (gel filtration) [Ohnishi 2007]; 137000 Da (native enzyme, gel filtration) [Ohnishi 2007]; 143000 Da (native enzyme, light scattering-refraction) [Ohnishi 2007]
pH optimum in Pyrobaculum islandicum: 8.2 [Ohnishi 2007]; 8.2 (racemase activity) [Ohnishi 2007]
Temperature optimum in Pyrobaculum islandicum: 95 °C [Ohnishi 2007]; 95 °C (both racemase and dehydratase activity) [Ohnishi 2007]
Thermal stability in Pyrobaculum islandicum: 50 °C (8 h, purified enzyme, 100 mM Tris-HCl buffer, pH 7.8, containing 0.01 mM pyridoxal 5-phosphate, 95.2% remaining activity) [Ohnishi 2007]; 75 °C (8 h, purified enzyme, 100 mM Tris-HCl buffer, pH 7.8, containing 0.01 mM pyridoxal 5-phosphate, 67.1% remaining activity) [Ohnishi 2007]; 95 °C (8 h, purified enzyme, 100 mM Tris-HCl buffer, pH 7.8, containing 0.01 mM pyridoxal 5-phosphate, 29.8% remaining activity) [Ohnishi 2007]
Cloning in Pyrobaculum islandicum: gene srr, DNA and amino acid sequence determination and anaylsis, expression in Escherichia coli [Ohnishi 2007]
Purification in Pyrobaculum islandicum: native enzyme by anion exchange chromatography, recombinant enzyme from Escherichia coli by treatment with L-arginine and anion exchange chromatography [Ohnishi 2007]
Names used in Pyrobaculum islandicum: SRR [Ohnishi 2007]

Protein in Dictyostelium discoideum: studied in [Ito 2012, Ito 2013]
Reaction and mechanism in Dictyostelium discoideum: L-serine = D-serine (the abstraction and addition of alpha-hydrogen to L- and D-serine are conducted by residues K56 and S81 at the si- and re-sides, respectively, of pyridoxal 5'-phosphate, K56 functions as a residue that abstracts the alpha-hydrogen from the Schiff base intermediate, two-base catalytic mechanism, overview) [Ito 2013]
Natural substrates and products in Dictyostelium discoideum: L-serine -> D-serine [Ito 2012]; L-serine <=> D-serine [Ito 2013]
Substrates and products in Dictyostelium discoideum: the enzyme catalyzes racemization and dehydration of both isomers of serine [Ito 2013]
Cofactors in Dictyostelium discoideum: pyridoxal 5'-phosphate (dependent on) [Ito 2012]; pyridoxal 5'-phosphate (dependent on, binding residue is Lys56) [Ito 2013]
Metals and ions in Dictyostelium discoideum: Ca2+ (activates racemase racemization at 1 mM in Tris-HCl buffer, but inhibits racemase and dehydrase activities by 50% at 1 mM in borate-NaOH buffer) [Ito 2012]; Mg2+ (activates two- to ninefold racemization and dehydration at 1 mM in Tris-HCl buffer, but inhibits racemase and dehydrase activities by 50% at 1 mM in borate-NaOH buffer, half-maximal activation concentration is 0.0012 mM, Mg2+ and Na+ share the common metal ion-binding site) [Ito 2012]; the enzyme is unique in its stimulation by monovalent cations such as Na+ in addition to Mg2+ and Ca2+ [Ito 2012]; Na+ (activates two- to ninefold racemization and dehydration, half-maximal activation concentration is 2.2 mM, Mg2+ and Na+ share the common metal ion-binding site) [Ito 2012]
Inhibitors (-) in Dictyostelium discoideum: no effect by EDTA [Ito 2012]
KM in Dictyostelium discoideum: steady-state kinetics of wild-type and mutant enzymes for serine dehydration activity, EC 4.3.1.17, overview [Ito 2012]
Function in Dictyostelium discoideum: evolution (the eukaryotic serine racemase from Dictyostelium discoideum is a fold-type II pyridoxal 5'-phosphate-dependent enzyme) [Ito 2013]; circular dichroism spectral analysis of wild-type and mutant enzymes, overview [Ito 2013]
Variants in Dictyostelium discoideum: D213A (site-directed mutagenesis, the mutation abolishes the enzyme activation by Mg2+ and Na+) [Ito 2012]; E207A (site-directed mutagenesis, the mutation abolishes the enzyme activation by Mg2+ and Na+) [Ito 2012]; H84A (site-directed mutagenesis, the mutant shows reduced racemase and dehydrase activities compared to the wild-type enzyme) [Ito 2013]; K111A (site-directed mutagenesis, the mutant shows reduced racemase and dehydrase activities compared to the wild-type enzyme) [Ito 2013]; K56A (site-directed mutagenesis, catalytically inactive mutant) [Ito 2013]; circular dichroism spectral analysis of wild-type and mutant enzymes, overview [Ito 2013]; P150S (site-directed mutagenesis, the mutant shows reduced racemase and dehydrase activities compared to the wild-type enzyme) [Ito 2013]; R132A (site-directed mutagenesis, the mutant shows reduced racemase and dehydrase activities compared to the wild-type enzyme) [Ito 2013]; S80A (site-directed mutagenesis, catalytically inactive mutant) [Ito 2013]; S80C (site-directed mutagenesis, the mutant shows reduced racemase and dehydrase activities compared to the wild-type enzyme) [Ito 2013]; S81A (site-directed mutagenesis, Ser81 is located on the opposite side of K56, the mutation converts the enzyme from serine racemase to L-serine dehydrase, the mutant shows no racemase activity and has significantly reduced D-serine dehydrase activity, but it completely retains its L-serine dehydrase activity) [Ito 2013]
Subunits in Dictyostelium discoideum: dimer (2 * 35000, recombinant His-tagged enzyme, SDS-PAGE) [Ito 2012]
Molecular weight in Dictyostelium discoideum: 35000 Da (2 * 35000, recombinant His-tagged enzyme, SDS-PAGE) [Ito 2012]; 74400 Da (recombinant His-tagged enzyme, gel filtration) [Ito 2012]
pH optimum in Dictyostelium discoideum: 8.5 (assay at) [Ito 2013]
Temperature optimum in Dictyostelium discoideum: 30 °C (assay at) [Ito 2013]
pH stability in Dictyostelium discoideum: 6-10.5 (purified recombinant enzyme, stable at) [Ito 2012]
Cloning in Dictyostelium discoideum: expression of His-tagged wild-type and mutant enzymes in Escherichia coli strain Rosetta II (DE3) [Ito 2012]; expression oof wild-type and mutant enzyme in Escherichia coli strain Rosetta 2 (DE3) [Ito 2013]
Purification in Dictyostelium discoideum: recombinant His-tagged wild-type and mutant enzymes from Escherichia coli strain Rosetta II (DE3) by nickel affinity chromatography [Ito 2012]

References:
[Wu 2004a] Wu, S.; Barger, S.W.; Sims, T.J. Schwann cell and epineural fibroblast expression of serine racemase (2004), Brain Res., 1020, 161-166.
[Wu 2004b] Wu, S.Z.; Bodles, A.M.; Porter, M.M.; Griffin, W.S.; Basile, A.S.; Barger, S.W. Induction of serine racemase expression and D-serine release from microglia by amyloid beta-peptide (2004), J. Neuroinflammation, 1, 2.
[Dememes 2006] Dememes, D.; Mothet, J.P.; Nicolas, M.T. Cellular distribution of d-serine, serine racemase and d-amino acid oxidase in the rat vestibular sensory epithelia (2006), Neuroscience, 137, 991-997.
[Stevens 2003] Stevens, E.R.; Esguerra, M.; Kim, P.M.; Newman, E.A.; Snyder, S.H.; Zahs, K.R.; Miller, R.F. D-serine and serine racemase are present in the vertebrate retina and contribute to the physiological activation of NMDA receptors (2003), Proc. Natl. Acad. Sci. USA, 100, 6789-6794.
[Wolosker 1999b] Wolosker, H.; Sheth, K.N.; Takahashi, M.; Mothet, J.P.; Brady, R.O., Jr.; Ferris, C.D.; Snyder, S.H. Purification of serine racemase: biosynthesis of the neuromodulator D-serine (1999), Proc. Natl. Acad. Sci. USA, 96, 721-725.
[Wu 2007] Wu, S.; Basile, A.S.; Barger, S.W. Induction of serine racemase expression and D-serine release from microglia by secreted amyloid precursor protein (sAPP) (2007), Curr. Alzheimer Res., 4, 243-251.
[Takeyama 2006] Takeyama, K.; Yoshikawa, M.; Oka, T.; Kawaguchi, M.; Suzuki, T.; Hashimoto, A. Ketamine enhances the expression of serine racemase and D-amino acid oxidase mRNAs in rat brain (2006), Eur. J. Pharmacol., 540, 82-86.
[Hashimoto 2007] Hashimoto, A.; Yoshikawa, M.; Andoh, H.; Yano, H.; Matsumoto, H.; Kawaguchi, M.; Oka, T.; Kobayashi, H. Effects of MK-801 on the expression of serine racemase and D-amino acid oxidase mRNAs and on the D-serine levels in rat brain (2007), Eur. J. Pharmacol., 555, 17-22.
[Dun 2007a] Dun, Y.; Mysona, B.; Itagaki, S.; Martin-Studdard, A.; Ganapathy, V.; Smith, S.B. Functional and molecular analysis of D-serine transport in retinal Mueller cells (2007), Exp. Eye Res., 84, 191-199.
[Ohnishi 2007] Ohnishi, M.; Saito, M.; Wakabayashi, S.; Ishizuka, M.; Nishimura, K.; Nagata, Y.; Kasai, S. Purification and characterization of serine racemase from a hyperthermophylum Pyrobaculum islandicum (2007), J. Bacteriol., 190, 1359-1365.
[Yoshikawa 2008] Yoshikawa, M.; Shinomiya, T.; Takayasu, N.; Tsukamoto, H.; Kawaguchi, M.; Kobayashi, H.; Oka, T.; Hashimoto, A. Long-term treatment with morphine increases the D-serine content in the rat brain by regulating the mRNA and protein expressions of serine racemase and D-amino acid oxidase (2008), J. Pharmacol. Sci., 107, 270-276.
[Takayasu 2008] Takayasu, N.; Yoshikawa, M.; Watanabe, M.; Tsukamoto, H.; Suzuki, T.; Kobayashi, H.; Noda, S. The serine racemase mRNA is expressed in both neurons and glial cells of the rat retina (2008), Arch. Histol. Cytol., 71, 123-129.
[Takarada 2008] Takarada, T.; Hinoi, E.; Takahata, Y.; Yoneda, Y. Serine racemase suppresses chondrogenic differentiation in cartilage in a Sox9-dependent manner (2008), J. Cell. Physiol., 215, 320-328.
[Smith 2010] Smith, M.A.; Mack, V.; Ebneth, A.; Moraes, I.; Felicetti, B.; Wood, M.; Schonfeld, D.; Mather, O.; Cesura, A.; Barker, J. The structure of mammalian serine racemase: evidence for conformational changes upon inhibitor binding (2010), J. Biol. Chem., 285, 12873-12881.
[Sikka 2010] Sikka, P.; Walker, R.; Cockayne, R.; Wood, M.J.; Harrison, P.J.; Burnet, P.W. D-Serine metabolism in C6 glioma cells: Involvement of alanine-serine-cysteine transporter (ASCT2) and serine racemase (SRR) but not D-amino acid oxidase (DAO) (2010), J. Neurosci. Res., 88, 1829-1840.
[Gogami 2009] Gogami, Y.; Ito, K.; Kamitani, Y.; Matsushima, Y.; Oikawa, T. Occurrence of D-serine in rice and characterization of rice serine racemase (2009), Phytochemistry, 70, 380-387.
[Balan 2009] Balan, L.; Foltyn, V.N.; Zehl, M.; Dumin, E.; Dikopoltsev, E.; Knoh, D.; Ohno, Y.; Kihara, A.; Jensen, O.N.; Radzishevsky, I.S.; Wolosker, H. Feedback inactivation of D-serine synthesis by NMDA receptor-elicited translocation of serine racemase to the membrane (2009), Proc. Natl. Acad. Sci. USA, 106, 7589-7594.
[Gogami 2010] Gogami, Y.; Kobayashi, A.; Ikeuchi, T.; Oikawa, T. Site-directed mutagenesis of rice serine racemase: evidence that Glu219 and Asp225 mediate the effects of Mg2+ on the activity (2010), Chem. Biodivers., 7, 1579-1590.
[Ito 2012] Ito, T.; Murase, H.; Maekawa, M.; Goto, M.; Hayashi, S.; Saito, H.; Maki, M.; Hemmi, H.; Yoshimura, T. Metal ion dependency of serine racemase from Dictyostelium discoideum (2012), Amino Acids, 43, 1567-1576.
[Ito 2013] Ito, T.; Maekawa, M.; Hayashi, S.; Goto, M.; Hemmi, H.; Yoshimura, T. Catalytic mechanism of serine racemase from Dictyostelium discoideum (2013), Amino Acids, 44, 1073-1084.
[Ohide 2011] Ohide, H.; Miyoshi, Y.; Maruyama, R.; Hamase, K.; Konno, R. D-Amino acid metabolism in mammals: biosynthesis, degradation and analytical aspects of the metabolic study (2011), J. Chromatogr. B, 879, 3162-3168.
[Nitoker 2015] Nitoker, N.; Major, D.T. Understanding the reaction mechanism and intermediate stabilization in mammalian serine racemase using multiscale quantum-classical simulations (2015), Biochemistry, 54, 516-527 .
[Ito 2016] Ito, T.; Hayashida, M.; Kobayashi, S.; Muto, N.; Hayashi, A.; Yoshimura, T.; Mori, H. Serine racemase is involved in D-aspartate biosynthesis (2016), J. Biochem., 160, 345-353 .